Denudatine
KEGG compound C08680

## Properties
* Formula: C22H33NO2
* Exact mass: 343.2511
* Mol weight: 343.50

## Classification
* Phytochemical compounds > Alkaloids > Alkaloids derived by amination reactions > Terpenoid alkaloids

## Cross-references
* CAS: 26166-37-0
* PubChem: 10873
* ChEBI: 4402
* KNApSAcK: C00001636 C00028165
* J-GLOBAL: J17.481E
